MNXR115095: galactosyltransferase II

Reaction: UDP + H(+) + O(3)-(beta-D-galactosyl-(1->3)-beta-D-galactosyl-(1->4)-beta-D-xylosyl)-L-serine residue = UDP-alpha-D-galactose + O(3)-(4-beta-D-galactosyl-beta-D-xylosyl)-L-serine residue
Mass and charge balanced.
EC numbers: 2.4.1.134 (galactosylxylosylprotein 3-beta-galactosyltransferase)

The same reaction in each source database:
- MetaCyc 2.4.1.134-RXN: UDP-alpha-D-galactose + a 3-O-[beta-D-galactosyl-(1->4)-beta-D-xylosyl]-L-seryl-[protein] => a 3-O-[beta-D-galactosyl-(1->3)-beta-D-galactosyl-(1->4)-beta-D-xylosyl]-L-seryl-[protein] + UDP + H+
- ModelSEED rxn17513 (galactosyltransferase II; 2.4.1.134-RXN.c; UDP-galactose:4-beta-D-galactosyl-O-beta-D-xylosylprotein 3-beta-D-galactosyltransferase; galactosylxylosylprotein 3-beta-galactosyltransferase; uridine diphosphogalactose-galactosylxylose galactosyltransferase): UDP-galactose + CPD-8202 = UDP + Gal-Gal-Xyl-Proteins
- ModelSEED rxn17514 (galactosyltransferase II; 2.4.1.134-RXN.g; UDP-galactose:4-beta-D-galactosyl-O-beta-D-xylosylprotein 3-beta-D-galactosyltransferase; galactosylxylosylprotein 3-beta-galactosyltransferase; uridine diphosphogalactose-galactosylxylose galactosyltransferase): UDP-galactose + CPD-8202 = UDP + Gal-Gal-Xyl-Proteins
- ModelSEED rxn46985: CPD-8202 + UDP-D-galactopyranose = UDP + Gal-Gal-Xyl-Proteins
